Pathway figure: Pi3k/Akt/mtor signalling pathway in cancer
Paper: Novel agents and associated toxicities of inhibitors of the pi3k/Akt/mtor pathway for the treatment of breast cancer. S. Chia, et al. Curr Oncol. 2015 Feb;22(1):33-48. PMC4324342, F1

Caption: The pi3k/Akt/mtor signalling pathway in cancer. The dashed line indicates negative feedback. pi3k = phosphatidylinositol 3 kinase; pip = phosphatidylinositol-4 phosphate; pten = phosphatase and tensin homolog; cic = cancer-initiating cell; Akt = v-akt murine thymoma viral oncogene; mtor = mammalian target of rapamycin; tsc = tuberous sclerosis; s6k = S6 kinase; 4ebp1 = 4E-binding protein.
